Lipoprotein biosynthesis (diacylglyceryl transfer) in Prochlorococcus marinus (strain SARG / CCMP1375 / SS120)

Class: Protein modification

Member: Phosphatidylglycerol--prolipoprotein diacylglyceryl transferase, gene lgt (Pro_0458), UniProt Q7VDC2, EC 2.5.1.145
  L-cysteinyl-[prolipoprotein] + a 1,2-diacyl-sn-glycero-3-phospho-(1'-sn-glycerol) = an S-1,2-diacyl-sn-glyceryl-L-cysteinyl-[prolipoprotein] + sn-glycerol 1-phosphate + H(+) [RHEA:56712]
  Location: Cell inner membrane; Multi-pass membrane protein
  Function: Catalyzes the transfer of the diacylglyceryl group from phosphatidylglycerol to the sulfhydryl group of the N-terminal cysteine of a prolipoprotein, the first step in the formation of mature lipoproteins.
  Evidence for the pathway: by sequence model
